Relations of Homo sapiens AKR1C2 in HumanCyc, through Pathway Commons
These relations were computed from reaction records, so a cited paper may support only one of the underlying steps.

AKR1C2 catalyses a step that follows the step catalysed by ACOT8.
AKR1C2 catalyses a step that precedes the step catalysed by TYR [PMID 8573067].
AKR1C2 controls consumption of (1R,2R)-cyclohexa-3,5-diene-1,2-diol [PMID 8573067]; 17beta-hydroxy-5alpha-androstan-3-one [PMID 11158055, 11514561, 14672942, 17170221, 22245609]; androsterone [PMID 11514561]; cholate; choloyl-CoA(4-).
AKR1C2 controls production of 3-oxocholoyl-CoA(4-); 5alpha-androstane-3,17-dione [PMID 11514561]; 5alpha-androstane-3alpha,17beta-diol [PMID 11514561]; 7alpha,12alpha-dihydroxy-3-oxo-5beta-cholan-24-oate; catechol [PMID 8573067].